microRNA: hsa-miR-520c-5p
Species: Homo sapiens
Database: DIANA-TarBase

Experimentally supported targets (38):
TNFRSF10B DSEL CYB5R3 SNRPD1 ERCC4 CD44 CREBRF SLC20A1 TGFBR2 SRRM2 HOXA10 MME SUGP2 LPAR1 TAOK1 PLEKHB2 NARS2 RIF1 TMEM200A SIK2 FRMPD4 TIMP2 YWHAZ GGA3 PLAGL2
HADHA GLIS3 FOXK1 CERS2 ERBIN CCT2 TRIM4 TDG CKAP4 SLC39A6 NBAS TXLNA RGS4
